Organism: Psychrobacter cryohalolentis (strain ATCC BAA-1226 / DSM 17306 / VKM B-2378 / K5)

Member: 3-ketoacyl-CoA thiolase, gene fadA (Pcryo_2226), UniProt Q1Q8K0, EC 2.3.1.16
  an acyl-CoA + acetyl-CoA = a 3-oxoacyl-CoA + CoA [RHEA:21564]
  Location: Cytoplasm
  Function: Catalyzes the final step of fatty acid oxidation in which acetyl-CoA is released and the CoA ester of a fatty acid two carbons shorter is formed.
  Evidence for the pathway: by sequence model
Member: Fatty acid oxidation complex subunit alpha, gene fadB (Pcryo_2227), UniProt Q1Q8J9, EC 4.2.1.17, 5.1.2.3, 5.3.3.8, 1.1.1.35
  a (3S)-3-hydroxyacyl-CoA + NAD(+) = a 3-oxoacyl-CoA + NADH + H(+) [RHEA:22432]
  a (3S)-3-hydroxyacyl-CoA = a (2E)-enoyl-CoA + H2O [RHEA:16105]
  a 4-saturated-(3S)-3-hydroxyacyl-CoA = a (3E)-enoyl-CoA + H2O [RHEA:20724]
  (3S)-3-hydroxybutanoyl-CoA = (3R)-3-hydroxybutanoyl-CoA [RHEA:21760]
  a (3Z)-enoyl-CoA = a 4-saturated (2E)-enoyl-CoA [RHEA:45900]
  a (3E)-enoyl-CoA = a 4-saturated (2E)-enoyl-CoA [RHEA:45228]
  Function: Involved in the aerobic and anaerobic degradation of long-chain fatty acids via beta-oxidation cycle. Catalyzes the formation of 3-oxoacyl-CoA from enoyl-CoA via L-3-hydroxyacyl-CoA. It can also use D-3-hydroxyacyl-CoA and cis-3-enoyl-CoA as substrate.
  Evidence for the pathway: by sequence model

Pathway: fatty acid beta-oxidation (lipid metabolism) in Psychrobacter cryohalolentis (strain ATCC BAA-1226 / DSM 17306 / VKM B-2378 / K5).
